Tamalin-mGluR1a-cytohesin complex
Organism: Rattus norvegicus
Source: CORUM 5.0

Subunits:
Cyth2
Grm1
Tamalin